Il5: innate immunity interactions
Curated in InnateDB. Organism: Mus musculus.

- Gfi1 interacts with Il5 (physical association; Il5 dna). chromatin immunoprecipitation assay, natural helper lymphocyte, PMID 24141388
- Hmgb1 interacts with Il5 (physical association; Il5 dna). electrophoretic mobility supershift assay, lymphocyte, T-lymphocyte, PMID 10582349
- Il5 interacts with H3f3a (physical association; Il5 dna). chromatin immunoprecipitation assays, T-helper 2 cell, PMID 15589174
- Il5 interacts with Ifng (physical association; Ifng dna, Il5 dna). cross-linking study, T cell, PMID 15880101